MNXR165557: aldose reductase

Reaction: an aldose (MNXM1088966) + NADH (MNXM10) = an alditol (MNXM1088967) + NAD(+) (MNXM8)
Not balanced or not checked.
Compounds:
- an aldose (MNXM1088966; rheaP:9554)
- NADH (MNXM10; chebi:57945), C21H27N7O14P2, charge -2, SMILES NC(=O)C1=CN([C@@H]2O[C@H](COP(=O)([O-])OP(=O)([O-])OC[C@H]3O[C@@H](N4C=NC5=C4N=CN=C5N)[C@H](O)[C@@H]3O)[C@@H](O)[C@H]2O)C=CC1
- an alditol (MNXM1088967; rheaP:9555)
- NAD(+) (MNXM8; chebi:57540), C21H26N7O14P2, charge -1, SMILES NC(=O)C1=CC=C[N+]([C@@H]2O[C@H](COP(=O)([O-])OP(=O)([O-])OC[C@H]3O[C@@H](N4C=NC5=C4N=CN=C5N)[C@H](O)[C@@H]3O)[C@@H](O)[C@H]2O)=C1
EC numbers: 1.1.1.21 (aldose reductase)

The same reaction in each source database:
- Rhea 12785: an alditol + NAD(+) = an aldose + NADH + H(+)
